Caption: The diagram specifies potential mechanisms of bioactive components from dandelion (CGA, CRA, TS, and SEL) on insulin secretion and cAMP pathway. T2D can arise from several defects, including low response in β-cells (at the level of GLUT2, SUR1, G-protein-coupled receptors, and gene expression), enzymatic action in digestion, glycolysis, and Krebs cycle. Bioactive compounds may act directly or indirectly in a series of processes, thereby modulating and regulating some T2D defects and responses. The steps of insulin secretion are shown by numbers 1-7, with steps 1 and 2 showing how ATP is produced, steps 2-5 indicating the mechanism of KATP closure and opening of the calcium ion channels, and 5-7 showing the influx of calcium ions into the β-cell triggering insulin granules to release insulin via exocytosis. A to G shows the potential mode of action of CGA, CRA, TS, and SEL at various levels of β-cell activity following the inhibition of α-glucosidase during digestion in the small intestines. A and B represent the upregulation in the release of GLP-1 secreted by intestinal L-cells, and the subsequent inhibition of glucose absorption induced by dandelion components CGA, CRA and TS. C and D indicate the stimulation of G-protein-coupled receptors and activation of adenyl cyclase, which further activates steps E and F, where cAMP activates PKA, PKC, and IDX-1, resulting in gene modulation of insulin and GLUT2, as well as an increase in calcium flow, which eventually facilitates the release of insulin. X represents the modulation of the insulin receptor by dandelion-derived compounds, which induces insulin secretion via regulation of IDX 1 factor, GLUT2, glucokinase, and endoplasmic reticulum Ca ions.
Paper: The Physiological Effects of Dandelion (Taraxacum Officinale) in Type 2 Diabetes. Fonyuy E. Wirngo, et al. Rev Diabet Stud. 2016 Summer-Fall;13(2-3):113-131. PMC5553762, Figure 2
Pathway figure: Physiological Effects of Dandelion (Taraxacum Officinale) in Type 2 Diabetes
